Clpsl2 mouse PMID:29323738
Organism: Mus musculus
Type: Gene Ontology causal activity model

Activities in causal order:
1. activity of Clpsl2 [mutant phenotype: PMID 29323738]
   is causally upstream of or within sperm motility [mutant phenotype: PMID 29323738]

2. activity of Clpsl2 [mutant phenotype: PMID 29323738]
   is causally upstream of or within step 3 (homeostasis of number of cells) [mutant phenotype: PMID 29323738]

3. homeostasis of number of cells
   occurs in: sperm [PMID 29323738]

4. activity of Clpsl2 [mutant phenotype: PMID 29323738]
   is causally upstream of or within single fertilization [mutant phenotype: PMID 29323738]

5. activity of Clpsl2 [mutant phenotype: PMID 29323738]
   is causally upstream of or within acrosome reaction [mutant phenotype: PMID 29323738]

6. activity of Clpsl2 [direct assay: PMID 29323738]
   occurs in: epidermis [PMID 29323738]

7. activity of Clpsl2 [direct assay: PMID 29323738]
   occurs in: acrosomal vesicle [PMID 29323738]

8. activity of Clpsl2 [direct assay: PMID 29323738]
   occurs in: sperm flagellum [PMID 29323738]

Gene products: Clpsl2